Pathway figure: Dynamic compartment model for xylem loading and long-distance transport of iron explains the effect of kanamycin on metal uptake in Arabidopsis
Paper: A dynamic compartment model for xylem loading and long-distance transport of iron explains the effect of kanamycin on metal uptake in Arabidopsis . Ayalew Mentewab, et al. Front Plant Sci. 2023;14:1147598. PMC10151686, F1

Caption: Diagram of the pathway system, and naming of variables for the Fe and Zn uptake system in Arabidopsis. The ability of WBC19 to transport Zn-NA or NA is not critical to the model and therefore represented by grey lines. Similarly, initially considered but ultimately unimportant regulatory signals are shown in grey.
